Pseudomonas aeruginosa PA14 (BioModels MODEL2205090001): Valine, leucine and isoleucine degradation
Organism: Pseudomonas aeruginosa UCBPP-PA14
12 reactions and 18 genes.
The model assigns no subsystems; reactions are grouped by the KEGG pathway of their KEGG reaction, so a group may be only a fragment of its pathway.

- CoA + NAD+ + (S)-Methylmalonate semialdehyde -> CO2 + NADH + Propanoyl-CoA in the cytosol. (S)-Methylmalonate semialdehyde:NAD+ oxidoreductase (CoA-propanoylating) (EC 1.2.1.27, 1.2.1.18), encoded by PA14_01600 or PA14_54620. Rhea 31047, 31048; KEGG R00935; MetaNetX MNXR101666.
- Acetoacetate + Succinyl-CoA -> Acetoacetyl-CoA + Succinate in the cytosol. 3-oxoacid CoA-transferase (Succinyl-CoA: acetoacetate) (EC 2.8.3.5), encoded by PA14_38660 and PA14_38640. Rhea 25480, 25481; KEGG R00410; MetaNetX MNXR102148.
- 2 Acetyl-CoA <-> Acetoacetyl-CoA + CoA in the cytosol. Acetyl-CoA C-acetyltransferase (EC 2.3.1.9, 2.3.1.16), encoded by PA14_63250 or PA14_19430 or PA14_38630 or PA14_26010 or PA14_42090 or PA14_17880 or PA14_31530. Rhea 21036, 21037; KEGG R00238; MetaNetX MNXR95194.
- Trans-2-Methylbut-2-enoyl-CoA + H2O <-> (S)-3-Hydroxy-2-methylbutyryl-CoA in the cytosol. 2 Methylprop 2 enoyl CoA  2 Methylbut 2 enoyl CoA (EC 4.2.1.17), encoded by G_PA14_54640. Rhea 31122, 31121; KEGG R04204; MetaNetX MNXR97894.
- NAD+ + (S)-3-Hydroxy-2-methylbutyryl-CoA <-> H+ + NADH + 2-Methyl-3-acetoacetyl-CoA in the cytosol. 3 hydroxyacyl CoA dehydrogenase  2 Methylacetoacetyl CoA (EC 1.1.1.35, 1.1.1.178), no gene assigned. Rhea 13284, 13283; KEGG R04203; MetaNetX MNXR100550.
- CoA + 2-Methyl-3-acetoacetyl-CoA -> Acetyl-CoA + Propanoyl-CoA in the cytosol. 2-Methylacetyl-CoA thiolase (EC 2.3.1.9, 2.3.1.16), encoded by G_PA14_19430 or G_PA14_38630. Rhea 30722, 30720; KEGG R00927; MetaNetX MNXR95195.
- FAD + Isovaleryl-CoA -> 3-Methylbut-2-enoyl-CoA + FADH2 in the cytosol. 3-Methylbutanoyl-CoA:(acceptor) 2,3-oxidoreductase (EC 1.3.8.4, 1.3.8.7, 1.3.99.10), encoded by PA14_38440. Rhea 12276, 12277; KEGG R04095; MetaNetX MNXR95318.
- 3-Methylbut-2-enoyl-CoA + ATP + Bicarbonate -> 3-Methylglutaconyl-CoA + ADP + H+ + Phosphate in the cytosol. Methylcrotonoyl-CoA carboxylase (EC 6.4.1.4), encoded by PA14_38460 and PA14_38480. KEGG R04138; MetaNetX MNXR101411.
- H2O + 2-Methylprop-2-enoyl-CoA -> (S)-3-Hydroxyisobutyryl-CoA in the cytosol. 3-hydroxyacyl-CoA dehydratase (3-hydroxyisobutyryl-CoA) (mitochondria) (EC 4.2.1.17), no gene assigned. Rhea 31177, 31176; KEGG R04224; MetaNetX MNXR138263.
- 2-Oxoglutarate + L-Isoleucine <-> (S)-3-Methyl-2-oxopentanoate + L-Glutamate in the cytosol. Isoleucine transaminase (EC 2.6.1.42), encoded by PA14_66260. Rhea 24801, 24802; KEGG R02199; MetaNetX MNXR96228.
- 4-Methyl-2-oxopentanoate + L-Glutamate -> 2-Oxoglutarate + L-Leucine in the cytosol. Leucine transaminase (irreversible) (EC 2.6.1.67, 2.6.1.42, 2.6.1.6), encoded by PA14_66260. Rhea 18321, 18322; KEGG R01090; MetaNetX MNXR96229.
- 2-Oxoglutarate + L-Valine <-> 3-Methyl-2-oxobutanoate + L-Glutamate in the cytosol. Valine transaminase (EC 2.6.1.6, 2.6.1.42), encoded by PA14_66260. Rhea 24813, 24814; KEGG R01214; MetaNetX MNXR96230.

Genes: PA14_63250, PA14_19430, PA14_38630, PA14_26010, PA14_42090, PA14_17880, PA14_31530, PA14_66260, PA14_01600, PA14_54620, PA14_38660, PA14_38640, G_PA14_54640, PA14_38460, PA14_38480, PA14_38440, G_PA14_19430, G_PA14_38630